bromerguride
Rattus norvegicus, Comparative Toxicogenomics Database, MeSH C039667

Bromerguride results in increased secretion of protein:
- Prl (PMID 6492995)
